# 4'-apo-beta,psi-carotenal:NAD+ oxidoreductase
KEGG reaction R09783

Equation
4'-Apo-beta,psi-caroten-4'-al + NAD+ + H2O <=> Neurosporaxanthin + NADH + H+

Compounds
* H2O (C00001, H2O)
* NAD+ (C00003, C21H28N7O14P2)
* NADH (C00004, C21H29N7O14P2)
* H+ (C00080, H)
* Neurosporaxanthin (C08607, C35H46O2)
* 4'-Apo-beta,psi-caroten-4'-al (C19892, C35H46O)

Substrate-product pairs
* NAD+ / NADH (RC00001)
* Neurosporaxanthin / 4'-Apo-beta,psi-caroten-4'-al (RC00254)

Pathways
* Carotenoid biosynthesis (map00906)
* Metabolic pathways (map01100)
* Biosynthesis of secondary metabolites (map01110)

Modules
* Neurosporaxanthin biosynthesis, fungi, lycopene => neurosporaxanthin (M01042)

Enzymes
* beta-apo-4'-carotenal dehydrogenase (EC 1.2.1.82)

Orthologs
* beta-apo-4'-carotenal oxygenase (carD, K17819)

Cross-references
* RHEA: 31518
